2-oxindole-3-acetyl-asp (cpd21900) in ModelSEED biochemistry

formula C14H12N2O6, charge -2, mass 306.0; SMILES O=C([O-])C[C@H](NC(=O)CC1C(=O)Nc2ccccc21)C(=O)[O-]; InChIKey SDOOMIWSQMGJCL-HTLJXXAVSA-L

Synonyms: (2-oxindol-3-yl)acetyl-L-aspartate; 2-oxindole-3-acetyl-L-aspartate; 2-oxindole-3-acetyl-aspartate; 2-oxindole-3-acetyl-aspartic acid

MetaCyc 2-OXINDOLE-3-ACETYL-ASP

Formed in:
- IAA-Asp => 2-oxindole-3-acetyl-asp (rxn23843)
- H2O + IAA-Asp => 2 H+ + 2-oxindole-3-acetyl-asp (rxn33013)
- (nothing) => 2-oxindole-3-acetyl-asp (rxn45405)
Consumed in:
- H2O + 2-oxindole-3-acetyl-asp <=> L-Aspartate + 2-indolinone-3-acetate (rxn23844)
- 2-oxindole-3-acetyl-asp => 3-hydroxy-2-indolone-3-acetyl-aspartic acid (rxn23845)
- 2-oxindole-3-acetyl-asp + Glucosylated-Glucose-Acceptors <=> OxIAA-Asp-N-Glc + Non-Glucosylated-Glucose-Acceptors (rxn25367, EC 2.4.1.-)
- 2-oxindole-3-acetyl-asp + Glucosylated-Glucose-Acceptors <=> OxIAA-Asp-N-Glc (rxn48500)